Organism: Bos taurus
Type: enzyme
General function: Involved in receptor binding
Specific function: May function in innate immunity through activation of the lectin complement pathway. Calcium-dependent and GlcNAc-binding lectin (By similarity).

Associated metabolites:
N-Acetyl-D-glucosamine; Sucrose

Protein: Ficolin-2 (gene FCN2, UniProt Q5I2E5, BMDBP02058)